Purine metabolism (De novo) in an organism that the file does not name
Subsystem of OptFlux repository model iLB1027, a genome-scale metabolic model of an organism that the file does not name. It holds 2 reactions and 1 gene.
The model file names no subsystems; reactions are grouped by the subsystem or pathway that their identifiers have in BiGG, VMH, KEGG or MetaCyc, so a group may be only a fragment of its pathway.

- ATP + 2-(Formamido)-N1-(5'-phosphoribosyl)acetamidine → ADP + 2 H+ + 5-Amino-1-(5-phospho-D-ribosyl)imidazole + Phosphate in the cytoplasm. Phosphoribosylformylglycinamidine cyclo-ligase (EC 6.3.3.1), encoded by G_302333.
- Glycine + ATP + 5-Phosphoribosylamine → ADP + H+ + Phosphate + N1-(5-Phospho-D-ribosyl)glycinamide in the cytoplasm. Phosphoribosylamine-glycine ligase (EC 6.3.4.13), encoded by G_302333.